Relations of Homo sapiens LINC00491 in Comparative Toxicogenomics Database, through Pathway Commons
This database curates links between chemicals and genes. Its gene-to-gene pairs are inferred by rule, often only because both genes are linked to the same chemical, so the cited papers may not show a direct effect.

LINC00491 has its expression controlled by NOG [PMID 27188386].
LINC00491 is affected by belinostat [PMID 27188386]; dorsomorphin [PMID 27188386]; entinostat [PMID 26272509, 27188386]; methylmercury chloride [PMID 28001369]; panobinostat [PMID 26272509, 27188386]; propofol [PMID 35238236]; trichostatin A [PMID 27188386]; valproic acid [PMID 26272509, 27188386, 28001369]; vorinostat [PMID 27188386].